MNXR202475: reaction in the MetaNetX namespace

Reaction: a fatty acyl-CoA (MNXM1371183) + sphinga-(4E,8E)-dienine (MNXM14685) = an N-acyl-sphinga-4,8-dienine (MNXM1561267) + CoA (MNXM727276)
Not balanced or not checked.
Compounds:
- a fatty acyl-CoA (MNXM1371183; chebi:77636), C22H31N7O17P3S*, charge -4, SMILES [*]C(=O)SCCNC(=O)CCNC(=O)[C@H](O)C(C)(C)COP(=O)([O-])OP(=O)([O-])OC[C@H]1O[C@@H](N2C=NC3=C2N=CN=C3N)[C@H](O)[C@@H]1OP(=O)([O-])[O-]
- sphinga-(4E,8E)-dienine (MNXM14685; chebi:72758), C18H36NO2, charge 1, SMILES CCCCCCCCC/C=C/CC/C=C/[C@@H](O)[C@@H]([NH3+])CO
- an N-acyl-sphinga-4,8-dienine (MNXM1561267; chebi:195273), C19H34NO3*, charge 0, SMILES [*]C(=O)N[C@@H](CO)[C@H](O)/C=C/CC/C=C/CCCCCCCCC
- CoA (MNXM727276; chebi:57287), C21H32N7O16P3S, charge -4, SMILES CC(C)(COP(=O)([O-])OP(=O)([O-])OC[C@H]1O[C@@H](N2C=NC3=C2N=CN=C3N)[C@H](O)[C@@H]1OP(=O)([O-])[O-])[C@@H](O)C(=O)NCCC(=O)NCCS

The same reaction in each source database:
- Rhea 76539: sphinga-(4E,8E)-dienine + a fatty acyl-CoA = an N-acyl-sphinga-4,8-dienine + CoA + H(+)
